DLSTP1 (Homo sapiens): relations recorded in Comparative Toxicogenomics Database

DLSTP1 is affected by Resveratrol [PMID 23557933].